Reaction: D-galactono-1,4-lactone hydroxyacylhydrolase
KEGG reaction R03034

Equation:
D-Galactono-1,4-lactone + H2O <=> D-Galactonate

Compounds:
H2O (C00001, H2O)
D-Galactonate (C00880, C6H12O7)
D-Galactono-1,4-lactone (C03383, C6H10O6)

Substrate-product pairs:
D-Galactonate / D-Galactono-1,4-lactone (RC00537)

Pathways:
Galactose metabolism (map00052)
Metabolic pathways (map01100)

Enzymes:
1,4-lactonase (EC 3.1.1.25)

Cross-references:
RHEA: 44903
